Relations of Homo sapiens SMIM12 in Comparative Toxicogenomics Database, through Pathway Commons
Pathway Commons computed the links between genes from records about chemicals. Many just mean that two genes share a chemical or a treatment in the cited papers.

SMIM12 has its state changed by AQP7 [PMID 11972053, 32406909]; AQP9 [PMID 11972053, 19341753, 32406909]; AS3MT [PMID 28537708, 32406909]; CTSL [PMID 23968587, 32406909]; GSTO1 [PMID 16930657, 32406909]; PNP [PMID 12928150, 19248796, 32406909]; SLCO1B1 [PMID 16479312, 32406909].
SMIM12 is affected by Silver [PMID 26014281]; arsenite(3-) [PMID 32406909]; benzo[a]pyrene [PMID 27901495]; bisphenol A [PMID 29275510, 31601247, 35598803]; copper(II) sulfate [PMID 19549813]; dexamethasone [PMID 25047013]; fulvestrant [PMID 31601247]; lead(0) [PMID 28903495]; methotrexate [PMID 24449571]; methyl methanesulfonate [PMID 23649840]; valproic acid [PMID 23179753, 25979313].
SMIM12 is in a complex with G3BP1.